TNF-alpha/NF-kappa B signaling complex 6

Organism: Homo sapiens

Subunits
Hsp90 co-chaperone Cdc37 (CDC37, UniProt Q16543). Co-chaperone that binds to numerous kinases and promotes their interaction with the Hsp90 complex, resulting in stabilization and promotion of their activity
Inhibitor of nuclear factor kappa-B kinase subunit alpha (CHUK, UniProt O15111), EC 2.7.11.10. Acts as part of the IKK complex in the conventional pathway of NF-kappa-B activation and phosphorylates inhibitors of NF-kappa-B thus leading to the dissociation of the inhibitor/NF- kappa-B complex and ultimately the degradation of the inhibitor. As part of the non-canonical pathway of NF-kappa-B activation, the MAP3K14-activated CHUK/IKKA homodimer phosphorylates NFKB2/p100 associated with RelB, inducing its proteolytic processing to NFKB2/p52 and the formation of NF-kappa-B RelB-p52 complexes. Also phosphorylates NCOA3. Phosphorylates 'Ser-10' of histone H3 at NF- kappa-B-regulated promoters during inflammatory responses triggered by cytokines
rRNA 2'-O-methyltransferase fibrillarin (FBL, UniProt P22087), EC 2.1.1.-. Involved in pre-rRNA processing. Utilizes the methyl donor S-adenosyl-L-methionine to catalyze the site-specific 2'- hydroxyl methylation of ribose moieties in pre-ribosomal RNA. Site specificity is provided by a guide RNA that base pairs with the substrate. Methylation occurs at a characteristic distance from the sequence involved in base pairing with the guide RNA
Heat shock protein HSP 90-alpha (HSP90AA1, UniProt P07900). Molecular chaperone that promotes the maturation, structural maintenance and proper regulation of specific target proteins involved for instance in cell cycle control and signal transduction. Undergoes a functional cycle that is linked to its ATPase activity which is essential for its chaperone activity. This cycle probably induces conformational changes in the client proteins, thereby causing their activation. Interacts dynamically with various co-chaperones that modulate its substrate recognition, ATPase cycle and chaperone function (PubMed:11274138, PubMed:15577939, PubMed:15937123, PubMed:27353360, PubMed:29127155). Engages with a range of client protein classes via its interaction with various co-chaperone proteins or complexes, that act as adapters, simultaneously able to interact with the specific client and the central chaperone itself (PubMed:29127155). Recruitment of ATP and co-chaperone followed by client protein forms a functional chaperone. After the completion of the chaperoning process, properly folded client protein and co-chaperone leave HSP90 in an ADP-bound partially open conformation and finally, ADP is released from HSP90 which acquires an open conformation for the next cycle (PubMed:27295069, PubMed:26991466). Apart from its chaperone activity, it also plays a role in the regulation of the transcription machinery. HSP90 and its co-chaperones modulate transcription at least at three different levels (PubMed:25973397). In the first place, they alter the steady-state levels of certain transcription factors in response to various physiological cues(PubMed:25973397). Second, they modulate the activity of certain epigenetic modifiers, such as histone deacetylases or DNA methyl transferases, and thereby respond to the change in the environment (PubMed:25973397). Third, they participate in the eviction of histones from the promoter region of certain genes and thereby turn on gene expression (PubMed:25973397). Binds bacterial lipopolysaccharide (LPS) and mediates LPS-induced inflammatory response, including TNF secretion by monocytes (PubMed:11276205). Antagonizes STUB1-mediated inhibition of TGF-beta signaling via inhibition of STUB1-mediated SMAD3 ubiquitination and degradation (PubMed:24613385).
Heat shock protein HSP 90-beta (HSP90AB1, UniProt P08238). Molecular chaperone that promotes the maturation, structural maintenance and proper regulation of specific target proteins involved for instance in cell cycle control and signal transduction. Undergoes a functional cycle that is linked to its ATPase activity. This cycle probably induces conformational changes in the client proteins, thereby causing their activation. Interacts dynamically with various co-chaperones that modulate its substrate recognition, ATPase cycle and chaperone function.
Inhibitor of nuclear factor kappa-B kinase subunit beta (IKBKB, UniProt O14920), EC 2.7.11.10. Acts as part of the IKK complex in the conventional pathway of NF-kappa-B activation and phosphorylates inhibitors of NF-kappa-B thus leading to the dissociation of the inhibitor/NF- kappa-B complex and ultimately the degradation of the inhibitor. Also phosphorylates NCOA3
NF-kappa-B essential modulator (IKBKG, UniProt Q9Y6K9). Regulatory subunit of the IKK core complex which phosphorylates inhibitors of NF-kappa-B thus leading to the dissociation of the inhibitor/NF-kappa-B complex and ultimately the degradation of the inhibitor. Its binding to scaffolding polyubiquitin seems to play a role in IKK activation by multiple signaling receptor pathways. However, the specific type of polyubiquitin recognized upon cell stimulation (either 'Lys-63'-linked or linear polyubiquitin) and its functional importance is reported conflictingly. Also considered to be a mediator for TAX activation of NF-kappa-B. Could be implicated in NF-kappa-B-mediated protection from cytokine toxicity. Essential for viral activation of IRF3. Involved in TLR3- and IFIH1-mediated antiviral innate response; this function requires 'Lys-27'-linked polyubiquitination.
Mitogen-activated protein kinase kinase kinase 14 (MAP3K14, UniProt Q99558), EC 2.7.11.25. Lymphotoxin beta-activated kinase which seems to be exclusively involved in the activation of NF-kappa-B and its transcriptional activity. Induces the processing of NF-kappa- B2/P100. Could act in a receptor-selective manner
60S ribosomal protein L30 (RPL30, UniProt P62888)
60S ribosomal protein L4 (RPL4, UniProt P36578)
60S ribosomal protein L6 (RPL6, UniProt Q02878). Specifically binds to domain C of the Tax-responsive enhancer element in the long terminal repeat of HTLV-I.
60S ribosomal protein L8 (RPL8, UniProt P62917)
40S ribosomal protein S11 (RPS11, UniProt P62280)
40S ribosomal protein S13 (RPS13, UniProt P62277)